EZH2 inhibits autophagic cell death of aortic vascular smooth muscle cells to affect aortic dissection
EZH2 inhibits autophagic cell death of aortic vascular smooth muscle cells to affect aortic dissection. Rui Li, et al. Cell Death Dis. 2018 Feb;9(2):180. PMC5833461, F7

In the aorta of AD patients, reduced EZH2 expression results in H3K27me2 and H3K27me3 level decrease, which leads to increase expression of ATG5 and ATG7. On the other hand, the MEK–ERK1/2 signaling pathway is activated by decreased EZH2. Enhanced ATG5 and ATG7 expression and MEK–ERK1/2 signaling activation jointly induce excessive autophagosome formation and then result in ACD of VSMCs, which ultimately accelerates AD occurrence

Possible Homo sapiens genes, matched automatically to the figure's text: EZH2, ATG5, ATG7
Possible Mus musculus genes, matched automatically to the figure's text: Ezh2, Atg5, H3, Atg7
